SdhR regulon
Burkholderia pseudomallei K96243, RegPrecise 3

Biological process: Tricarboxylic acid cycle
Regulator family: GntR/Others
Regulator locus tag: BPSS1721
Regulog: SdhR - Burkholderia
Regulator type: Transcription factor
Size: 10 genes in 3 operons
Method: comparative genomics reconstruction; positions are relative to the first gene's start codon

Regulated operons:
Operon icd
  Site: TCTTTTGTCTTATATAAGACTTGCGC at -175 (score 6.3)
  icd (BPSL0896): Isocitrate dehydrogenase [NADP] (EC 1.1.1.42)
Operon sdhR-sdhC-sdhD-sdhA-sdhB-COG2938-gltA
  Site: TCTTATGTCTTATATAAGACAGATGT at -79 (score 7.5)
  sdhR (BPSS1721): Transcriptional regulator of TCA cycle, GntR family
  sdhC (BPSS1720): Succinate dehydrogenase cytochrome b-556 subunit
  sdhD (BPSS1719): Succinate dehydrogenase hydrophobic membrane anchor protein
  sdhA (BPSS1718): Succinate dehydrogenase flavoprotein subunit (EC 1.3.99.1)
  sdhB (BPSS1717): Succinate dehydrogenase iron-sulfur protein (EC 1.3.99.1)
  COG2938 (BPSS1716): succinate dehydrogenase iron-sulfur subunit
  gltA (BPSS1715): Citrate synthase (si) (EC 2.3.3.1)
Operon mdh-citE
  Site: ACATCTGTCTTATATAAGACATAAGA at -245 (score 7.5)
  mdh (BPSS1722): Malate dehydrogenase (EC 1.1.1.37)
  citE (BPSS1723): Citrate lyase beta chain (EC 4.1.3.6)
